GMP biosynthesis in Chloroherpeton thalassium (strain ATCC 35110 / GB-78)

Class: Purine metabolism

Sub-pathway: GMP from XMP (L-Gln route)
Step 1 of 1: GMP synthase [glutamine-hydrolyzing], gene guaA (Ctha_1118), UniProt B3QYF4, EC 6.3.5.2
  XMP + L-glutamine + ATP + H2O = GMP + L-glutamate + AMP + diphosphate + 2 H(+) [RHEA:11680]
  Evidence for the pathway: by sequence model
